Blood progenitor redox homeostasis through olfaction-derived systemic GABA in hematopoietic growth control in Drosophila
Blood progenitor redox homeostasis through olfaction-derived systemic GABA in hematopoietic growth control in Drosophila. Manisha Goyal, et al. Development. 2022 Apr 15;149(8):dev199550. PMC8733872, F7

Olfaction-derived systemic GABA in lymph gland ROS homeostasis and growth control. The model describes the importance of olfaction-derived GABA metabolism in lymph gland growth control. All elements that repress growth are shown in red, while positive regulators of growth are shown in black. Blood progenitor cells of the Drosophila larval lymph gland maintain ROS in them that is derived from the TCA cycle. However, heightened or uncontrolled TCA cycle activity, leading to increased ROS production in progenitor cells, abrogates lymph gland growth and development. Thus, to moderate progenitor TCA activity and ROS levels, Drosophila larvae rely on olfaction-derived systemic GABA (eGABA). Sensing extracellular GABA (eGABA) via blood progenitor cells and its subsequent metabolism through the GABA catabolic pathway into succinate promotes the maintenance of pPDK, which is the active form of PDK. PDK phosphorylates PDH (pPDH) and inactivates it. PDH is a key rate-limiting enzyme of the TCA cycle, the activation of which drives TCA cycle activity. Thus, GABA metabolism in progenitor cells via activating PDK limits the TCA cycle and subsequently maintains ROS homeostasis therein. This metabolic state supports normal lymph gland growth and development. In the absence of any olfactory input or if the use of GABA by blood progenitors is lost, the lack of succinate in progenitor cells leads to increased Hph function, which blocks PDK activation that consequently leads to heightened TCA cycle activity and ROS generation. This leads to lymph gland growth retardation.

Text mining of the figure suggests these Drosophila melanogaster genes: Pdh, Gat, Ssadh, Hph
